A KEGG ortholog group

Name of this ortholog: MYCBP-associated protein
KEGG ortholog K25648
Symbol: MYCBPAP, AMAP1

Genes in model organisms:
Homo sapiens (human): MYCBPAP
Rattus norvegicus (rat): Mycbpap
